campesteryl 3-beta-D-glucoside + H2O = campesterol + D-glucose
Rhea reaction RHEA:62024

Participants:
- campesteryl 3-beta-D-glucoside [campesterol 3-β-D-glucoside]: CHEBI:145072; formula C34H58O6, charge 0; SMILES CC(C)[C@H](C)CC[C@@H](C)[C@H]1CC[C@H]2[C@@H]3CC=C4C[C@@H](O[C@@H]5O[C@H](CO)[C@@H](O)[C@H](O)[C@H]5O)CC[C@]4(C)[C@H]3CC[C@]12C
- H2O [water]: CHEBI:15377; formula H2O, charge 0; SMILES O
- campesterol: CHEBI:28623; formula C28H48O, charge 0; SMILES CC(C)[C@H](C)CC[C@@H](C)[C@H]1CC[C@H]2[C@@H]3CC=C4C[C@@H](O)CC[C@]4(C)[C@H]3CC[C@]12C
- D-glucose [D-glucopyranose]: CHEBI:4167; formula C6H12O6, charge 0; SMILES OC[C@H]1OC(O)[C@H](O)[C@@H](O)[C@@H]1O
Reaction SMILES (left to right): [H][C@@]12CC=C3C[C@@H](O[C@@H]4O[C@H](CO)[C@@H](O)[C@H](O)[C@H]4O)CC[C@]3(C)[C@@]1([H])CC[C@@]1(C)[C@@]2([H])CC[C@]1([H])[C@H](C)CC[C@@H](C)C(C)C.[H]O[H]>>[H][C@@]12C/C=C3/C[C@@H](O)CC[C@]3(C)[C@@]1([H])CC[C@@]1(C)[C@@]2([H])CC[C@]1([H])[C@H](C)CC[C@@H](C)C(C)C.OC[C@H]1OC(O)[C@H](O)[C@@H](O)[C@@H]1O
Status: approved, chemically balanced.

Literature: PMID:24265025, PMID:29468428
